Text mining of the figure suggests these Homo sapiens genes: TNF, MMP2, FURIN

Caption: Schematic diagram of the signaling pathways activated by mitogenic concentrations of TNF-α and roles of furin, MT1-MMP, and MMP2 in the activation of the nSMase in mesenchymal cells. nSMase is the first step of the sphingomyelin/ceramide pathway, which leads to S1P generation (when the intermediate steps, including ceramidase and SK, are working). S1P can in turn interact with Edg/S1P receptors, which trigger a signaling mitogenic cascade involving ERK1/2 activation. This effect is mimicked by adding exogenous activated MT1-MMP and MMP2 (light blue). The sites of action of the molecular and pharmacological inhibitors used in the paper are indicated by green labels. Sm, sphingomyelinase.
Paper: Role for Furin in Tumor Necrosis Factor Alpha-Induced Activation of the Matrix Metalloproteinase/Sphingolipid Mitogenic Pathway . Edwige Tellier, et al. Mol Cell Biol. 2007 Apr;27(8):2997-3007. PMC1899924, FIG. 8
Pathway figure: Signaling pathways activated by mitogenic concentrations of TNFA and roles of furin, MT1-MMP, and MMP2 in the activation of the nSMase in mesenchymal cells
